# Cortisone acetate
KEGG compound C08173
Also called: Cortisyl

[Properties]
* Formula: C23H30O6
* Exact mass: 402.2042
* Mol weight: 402.48

[Classification]
* Lipids > ST  Sterol lipids > ST02 Steroids > ST0203 C21 steroids (gluco/mineralocorticoids, progestogins) and derivatives

[Comment]
* Same as: D00973

[Cross-references]
* CAS: 50-04-4
* PubChem: 10373
* ChEBI: 3897
* LIPIDMAPS: LMST02030120
* NIKKAJI: J2.792H
